Regulon: SdhR2 regulon
Organism: Geobacter uraniumreducens Rf4
Source: RegPrecise 3
Regulator type: Transcription factor
Size: 31 genes in 9 operons
Method: comparative genomics reconstruction; positions are relative to the first gene's start codon
Biological process: Tricarboxylic acid cycle
Regulator family: GntR/Others
Regulator locus tag: Gura_4161
Regulog: SdhR2 - Desulfuromonadales

Regulated operons:
Operon hemL
  Site: TCGTATACTGTATACAA at -200 (score 6.2)
  hemL (Gura_4245): Glutamate-1-semialdehyde aminotransferase (EC 5.4.3.8)
Operon acnB
  Site: TTGTATACAGTATGCGA at -109 (score 5.9)
  acnB (Gura_1939): Aconitate hydratase 2 (EC 4.2.1.3) / 2-methylisocitrate dehydratase (EC 4.2.1.99)
Operon gltA
  Site: TTGTATACAGTATATTT at -218 (score 5.1)
  gltA (Gura_1576): Citrate synthase (si) (EC 2.3.3.1)
Operon sdhC-sdhA-frdB
  Site: TAGTATACAGTATACAA at -274 (score 6.2)
  sdhC (Gura_3257): Succinate dehydrogenase cytochrome b558 subunit
  sdhA (Gura_3256): Succinate dehydrogenase flavoprotein subunit (EC 1.3.99.1)
  frdB (Gura_3255): Succinate dehydrogenase iron-sulfur protein (EC 1.3.99.1)
Operon sfrB-sfrA
  Site: TTGCATACTGTATACAA at -101 (score 6.5)
  sfrB (Gura_3640): Fe(III) reductase, beta subunit
  sfrA (Gura_3639): Fe(III) reductase, alpha subunit
Operon icd-mdh-Gura_2192-Gura_2191-Gura_2190-Gura_2189
  Site: TTGTATACTGTATACAA at -230 (score 6.8)
  icd (Gura_2194): Isocitrate dehydrogenase [NADP] (EC 1.1.1.42); Monomeric isocitrate dehydrogenase [NADP] (EC 1.1.1.42)
  mdh (Gura_2193): Malate dehydrogenase (EC 1.1.1.37)
  Gura_2192: 2-oxoglutarate oxidoreductase, delta subunit, putative (EC 1.2.7.3)
  Gura_2191: 2-oxoglutarate oxidoreductase, alpha subunit (EC 1.2.7.3)
  Gura_2190: 2-oxoglutarate oxidoreductase, beta subunit (EC 1.2.7.3)
  Gura_2189: 2-oxoglutarate oxidoreductase, gamma subunit (EC 1.2.7.3)
Operon sdhR2
  Site: GTGTATACTGTATACAA at -43 (score 6.5)
  sdhR2 (Gura_4161): Transcriptional regulator of central carbohydrate metabolism, GntR family
Operon nuoA-1-nuoB-nuoC-nouD-nuoE-1-nouF-Gura_4238-nuoH-1-nuoI-1-nuoJ-nuoK-nuoL-1-nuoM-1-nuoN-2
  Site: TTGTATACAGTATACGA at -115 (score 6.2)
  nuoA-1 (Gura_4244): NADH ubiquinone oxidoreductase chain A (EC 1.6.5.3)
  nuoB (Gura_4243): NADH-ubiquinone oxidoreductase chain B (EC 1.6.5.3)
  nuoC (Gura_4242): NADH-ubiquinone oxidoreductase chain C (EC 1.6.5.3)
  nouD (Gura_4241): NADH-ubiquinone oxidoreductase chain D (EC 1.6.5.3)
  nuoE-1 (Gura_4240): NADH-ubiquinone oxidoreductase chain E (EC 1.6.5.3)
  nouF (Gura_4239): NADH-ubiquinone oxidoreductase chain F (EC 1.6.5.3)
  Gura_4238: NADH-ubiquinone oxidoreductase chain G (EC 1.6.5.3)
  nuoH-1 (Gura_4237): NADH-ubiquinone oxidoreductase chain H (EC 1.6.5.3)
  nuoI-1 (Gura_4236): NADH-ubiquinone oxidoreductase chain I (EC 1.6.5.3)
  nuoJ (Gura_4235): NADH-ubiquinone oxidoreductase chain J (EC 1.6.5.3)
  nuoK (Gura_4234): NADH-ubiquinone oxidoreductase chain K (EC 1.6.5.3)
  nuoL-1 (Gura_4233): NADH-ubiquinone oxidoreductase chain L (EC 1.6.5.3)
  nuoM-1 (Gura_4232): NADH-ubiquinone oxidoreductase chain M (EC 1.6.5.3)
  nuoN-2 (Gura_4231): NADH-ubiquinone oxidoreductase chain N (EC 1.6.5.3)
Operon Gura_4160-Gura_4159
  Site: TTGTATACAGTATACAC at -133 (score 6.5)
  Gura_4160: K+ transport systems, NAD-binding component
  Gura_4159: Sugar phosphate isomerases/epimerases
